One subsystem of iMM1415, a genome-scale metabolic model of Mus musculus: 5 reactions and 2 genes.

1. Glucose-1-phosphate thymidylyltransferase, EC 2.7.7.24
   DTTP C10H13N2O14P3 + D-Glucose 1-phosphate + H+ => DTDPglucose + Diphosphate  (cytosol)

2. DTDPglucose 4,6-dehydratase, EC 4.2.1.46
   DTDPglucose => DTDP-4-dehydro-6-deoxy-D-glucose + H2O  (cytosol)
   Genes: Tgds

3. DTDP-4-dehydrorhamnose 3,5-epimerase, EC 5.1.3.13
   DTDP-4-dehydro-6-deoxy-D-glucose => DTDP-4-dehydro-6-deoxy-L-mannose  (cytosol)

4. DTDP-4-dehydrorhamnose reductase, EC 1.1.1.133
   DTDP-4-dehydro-6-deoxy-L-mannose + H+ + NADPH => DTDP-L-rhamnose + NADP+  (cytosol)

5. UDP-D-glucuronate decarboxylase, Golgi apparatus, EC 4.1.1.35
   H+ + UDP-D-glucuronate => CO2 + UDP-D-xylose  (golgi apparatus)
   Genes: Uxs1

Subsystem: Nucleotide Sugar Metabolism